Regulated entity: TBP
Type: protein
Organism: Homo sapiens
Identifier: P20226
Protein name: TATA-box-binding protein

Curated causal relations that act on it:
- BTAF1 (TATA-binding protein-associated factor 172) up-regulates the activity of TBP by binding.
  Evidence (PMID 15509807; Oryctolagus cuniculus): We present evidence that the NC2alpha subunit interacts with BTAF1. Addition of NC2alpha or the NC2 complex can stimulate the ability of BTAF1 to interact with TBP.
- FOXF2 (Forkhead box protein F2) up-regulates the activity of TBP by binding.
  Evidence (PMID 9722567; in vitro): The human forkhead protein FREAC-2 contains two functionally redundant activation domains and interacts with TBP and TFIIB.
- GTF2A2 (Transcription initiation factor IIA subunit 2) up-regulates the activity of TBP by binding.
  Evidence (PMID 8626665; in vitro): The general transcription factor IIA (TFIIA) binds to the TATA binding protein (TBP) and mediates transcriptional activation by distinct classes of activators.  Our results show that different activators utilize the general factor TFIIA in unique ways and that TFIIA contributes transcription activation functions in addition to the facilitation of TBP-DNA binding.
- YWHAE (14-3-3 protein epsilon) up-regulates the activity of TBP by binding.
  Evidence (PMID 10449590): The in vitro binding with general transcription factors TBP and TFIIB together with its nuclear location provide evidence supporting a role for 14-3-3 proteins as transcriptional activators or coactivators when part of a DNA binding complex.
- MSX1 (Homeobox protein MSX-1) down-regulates the activity of TBP by binding.
  Evidence (PMID 8700832; in vitro; 2): Msx-1 is a potent transcriptional repressor and that this activity is independent of its DNA binding function. Here we show that Msx-1 interacts directly with the TATA binding protein (TBP) but not with several other general transcription factors. This interaction is mediated by the Msx-1 homeodomain, specifically through residues in the N-terminal arm. These same N-terminal arm residues are required for repression by Msx-1, suggesting a functional relationship between TBP association and transcriptional repression.
- ZNF76 (Zinc finger protein 76) down-regulates the activity of TBP by binding.
  Evidence (PMID 15280358; Homo sapiens): We identified ZNF76 as a novel transcriptional repressor that targets TBP. ZNF76 interacts with TBP through both its N and C termini. ZNF76 targets TBP for transcriptional repression.
- HUWE1 (E3 ubiquitin-protein ligase HUWE1) down-regulates the quantity of TBP by ubiquitination.
  Evidence (PMID 26393420; Homo sapiens): Having established that Huwe1 mediates TBP ubiquitination in vitro, we then asked which E2 conjugating enzymes work best with Huwe1 in this reaction. Upregulation of Huwe1 expression during myogenesis induces TBP degradation and myotube differentiation.